Protoporphyrin-IX biosynthesis in Synechococcus sp. (strain ATCC 27144 / PCC 6301 / SAUG 1402/1) (Anacystis nidulans)

Class: Porphyrin-containing compound metabolism

Sub-pathway: 5-aminolevulinate from L-glutamyl-tRNA(Glu)
Step 1 of 2: Glutamyl-tRNA reductase, gene hemA (syc1016_d), UniProt Q5N3B4, EC 1.2.1.70
  (S)-4-amino-5-oxopentanoate + tRNA(Glu) + NADP(+) = L-glutamyl-tRNA(Glu) + NADPH + H(+) [RHEA:12344]
  Evidence for the pathway: by sequence model
Step 2 of 2: Glutamate-1-semialdehyde 2,1-aminomutase, gene hemL (syc0881_c), UniProt P24630, EC 5.4.3.8
  (S)-4-amino-5-oxopentanoate = 5-aminolevulinate [RHEA:14265]
  Cofactors: pyridoxal 5'-phosphate
  Location: Cytoplasm

Sub-pathway: coproporphyrinogen-III from 5-aminolevulinate
Step 4 of 4: Uroporphyrinogen decarboxylase, gene hemE (syc0463_c), UniProt Q5N4W6, EC 4.1.1.37
  uroporphyrinogen III + 4 H(+) = coproporphyrinogen III + 4 CO2 [RHEA:19865]
  Location: Cytoplasm
  Evidence for the pathway: by sequence model

Sub-pathway: protoporphyrinogen-IX from coproporphyrinogen-III (O2 route)
Step 1 of 1: Oxygen-dependent coproporphyrinogen-III oxidase, gene hemF (syc0855_c), UniProt Q5N3S5, EC 1.3.3.3
  coproporphyrinogen III + O2 + 2 H(+) = protoporphyrinogen IX + 2 CO2 + 2 H2O [RHEA:18257]
  Cofactors: a divalent metal cation
  Location: Cytoplasm
  Function: Involved in the heme and chlorophyll biosynthesis. Catalyzes the aerobic oxidative decarboxylation of propionate groups of rings A and B of coproporphyrinogen-III to yield the vinyl groups in protoporphyrinogen-IX.
  Evidence for the pathway: by sequence model
